Morphine
Rodentia, Comparative Toxicogenomics Database, MeSH D009020

Morphine results in increased expression of mRNA:
- BDNF (PMID 15647486)
- TGFB1 (PMID 8770954)

Morphine results in increased phosphorylation of protein:
- MAPK1, MAPK3 (PMID 15647486)

Interactions in context:
- 1,10-phenanthroline inhibits the reaction [Morphine results in increased expression of BDNF mRNA] (PMID 15647486)
- 2-(2-amino-3-methoxyphenyl)-4H-1-benzopyran-4-one inhibits the reaction [Morphine results in increased expression of BDNF mRNA] (PMID 15647486)
- Genistein inhibits the reaction [Morphine results in increased expression of BDNF mRNA] (PMID 15647486)
- Naloxone inhibits the reaction [Morphine results in increased expression of BDNF mRNA] (PMID 15647486)
- Wortmannin inhibits the reaction [Morphine results in increased expression of BDNF mRNA] (PMID 15647486)
- 1,10-phenanthroline inhibits the reaction [Morphine results in increased phosphorylation of MAPK1 protein] (PMID 15647486)
- 2-(2-amino-3-methoxyphenyl)-4H-1-benzopyran-4-one inhibits the reaction [Morphine results in increased phosphorylation of MAPK1 protein] (PMID 15647486)
- Genistein inhibits the reaction [Morphine results in increased phosphorylation of MAPK1 protein] (PMID 15647486)
- Naloxone inhibits the reaction [Morphine results in increased phosphorylation of MAPK1 protein] (PMID 15647486)
- Wortmannin inhibits the reaction [Morphine results in increased phosphorylation of MAPK1 protein] (PMID 15647486)
- 1,10-phenanthroline inhibits the reaction [Morphine results in increased phosphorylation of MAPK3 protein] (PMID 15647486)
- 2-(2-amino-3-methoxyphenyl)-4H-1-benzopyran-4-one inhibits the reaction [Morphine results in increased phosphorylation of MAPK3 protein] (PMID 15647486)
- Genistein inhibits the reaction [Morphine results in increased phosphorylation of MAPK3 protein] (PMID 15647486)
- Naloxone inhibits the reaction [Morphine results in increased phosphorylation of MAPK3 protein] (PMID 15647486)
- Wortmannin inhibits the reaction [Morphine results in increased phosphorylation of MAPK3 protein] (PMID 15647486)
